N-(6-(6-chloro-5-(4-fluorophenylsulfonamido)pyridin-3-yl)benzo(d)thiazol-2-yl)acetamide
Homo sapiens, Comparative Toxicogenomics Database, MeSH C558744

N-(6-(6-chloro-5-(4-fluorophenylsulfonamido)pyridin-3-yl)benzo(d)thiazol-2-yl)acetamide results in decreased activity of protein:
- PIK3CA, PIK3CB, PIK3CD (PMID 21332118)

Effects on cell and tissue processes:
- N-(6-(6-chloro-5-(4-fluorophenylsulfonamido)pyridin-3-yl)benzo(d)thiazol-2-yl)acetamide results in decreased cell population proliferation, in Brain, Cell Line, Tumor (PMID 21612232, 21714526)
- N-(6-(6-chloro-5-(4-fluorophenylsulfonamido)pyridin-3-yl)benzo(d)thiazol-2-yl)acetamide results in decreased cell population proliferation, in Prostate, Cell Line, Tumor (PMID 21332118)
- N-(6-(6-chloro-5-(4-fluorophenylsulfonamido)pyridin-3-yl)benzo(d)thiazol-2-yl)acetamide results in decreased cell population proliferation, in Brain, Astrocytes, Cell Line, Tumor (PMID 21332118)
- N-(6-(6-chloro-5-(4-fluorophenylsulfonamido)pyridin-3-yl)benzo(d)thiazol-2-yl)acetamide results in decreased cell population proliferation, in Lung, Cell Line, Tumor (PMID 21332118)
- N-(6-(6-chloro-5-(4-fluorophenylsulfonamido)pyridin-3-yl)benzo(d)thiazol-2-yl)acetamide results in decreased cell population proliferation, in HCT116 Cells (PMID 21332118)
